Schematic diagram illustrating the mechanisms of A
Chemical Standardization and Anti-Proliferative Activity of Ardisia elliptica Fruit against the HCT116 Human Colon Cancer Cell Line. Suchanuch Ondee, et al. Molecules. 2020 Mar;25(5):1023. PMC7179138, F5

Schematic diagram illustrating the mechanisms of A. elliptica fruit extract (AE extract) and embelin on apoptotic pathway in HCT-116 cells.

Candidate Homo sapiens genes, from OCR of the figure and alias matching: TRADD, FADD, BAD, BID, BAX, XIAP
